Synthesis of bile acids and bile salts via 27-hydroxycholesterol
Signed pathway graph from Reactome. Organism: Homo sapiens.

O2 activates or gives rise to (+) 7alpha,26-dihydroxycholesterol; 27-Hydroxycholesterol; H2O; TPN
TPNH activates or gives rise to (+) 7alpha,26-dihydroxycholesterol; 27-Hydroxycholesterol; H2O; TPN
Cholesterol activates or gives rise to (+) 27-Hydroxycholesterol; TPN; H2O
DPN activates or gives rise to (+) NADH; H+
AKR1D1 activates or gives rise to (+) TPN
CYP27A1 activates or gives rise to (+) H2O
CYP7B1 activates or gives rise to (+) 7alpha,26-dihydroxycholesterol
HSD3B7 activates or gives rise to (+) H+
H+ activates or gives rise to (+) 7alpha,26-dihydroxycholesterol; 27-Hydroxycholesterol; H2O; TPN
27-Hydroxycholesterol activates or gives rise to (+) H2O; TPN; 7alpha,26-dihydroxycholesterol; 27-Hydroxycholesterol
7alpha,26-dihydroxycholesterol activates or gives rise to (+) NADH; H+

Genes (4): AKR1D1, CYP27A1, CYP7B1, HSD3B7